Proteomic Analysis of Normal and Cancer Cervical Cell Lines Reveals Deregulation of Cytoskeleton-associated Proteins
Proteomic Analysis of Normal and Cancer Cervical Cell Lines Reveals Deregulation of Cytoskeleton-associated Proteins . I. KALLIOPI PAPPA, et al. Cancer Genomics Proteomics. 2017 Jul-Aug;14(4):253-266. PMC5572303, F5

. Actin cytoskeleton signaling is a statistically significant affected pathway in cervical cancer cells, as documented from the Ingenuity® Pathway Analysis of the differentially expressed proteins, between cervical cancer cell lines and normal cervical keratinocytes. Nodes filled with red color represent proteins that were found up-regulated in cervical cancer cell lines and nodes filled with green color represent proteins that were found down-regulated in the cervical cancer cell lines. Double-lined nodes represent groups of proteins or complexes.

Automatic matches of the figure's words to Homo sapiens gene names (unchecked): EGF, FN1, F2R, GNG12, GIT1, CRK, FLNA, DOCK1, PXN, ABI2, VCL, GSN
